Organism: Homo sapiens
EC: 2.7.11.30
Location: Membrane; Single-pass type I membrane protein
General function: Involved in receptor signaling protein serine/threonine kinase activity
Specific function: On ligand binding, forms a receptor complex consisting of two type II and two type I transmembrane serine/threonine kinases. Type II receptors phosphorylate and activate type I receptors which autophosphorylate, then bind and activate SMAD transcriptional regulators. Receptor for activin A, activin B and inhibin A
Domains: Pkinase (PF00069), Activin_recp (PF01064)

Associated metabolites
Magnesium; Manganese; Adenosine triphosphate; ADP

Gene Ontology
Component: membrane; cell part
Function: activin receptor activity; transforming growth factor beta receptor activity; transmembrane receptor protein serine/threonine kinase activity; receptor signaling protein serine/threonine kinase activity; binding; protein serine/threonine kinase activity; protein kinase activity; transferase activity, transferring phosphorus-containing groups; nucleoside binding; purine nucleoside binding; adenyl nucleotide binding; adenyl ribonucleotide binding; atp binding; kinase activity; transferase activity; catalytic activity
Process: protein amino acid phosphorylation; enzyme linked receptor protein signaling pathway; metabolic process; activin receptor signaling pathway; transmembrane receptor protein serine/threonine kinase signaling pathway; cellular metabolic process; phosphorus metabolic process; phosphate metabolic process; signaling; signaling pathway; cell surface receptor linked signaling pathway; phosphorylation

References
PMID 15489334, PMID 17344846, PMID 8161782, PMID 9621519, PMID 9916847

Protein: Activin receptor type-2B (gene ACVR2B, UniProt Q13705, HMDBP01150, locus 3p22); also called ACTR-IIB, Activin receptor type IIB